oxybutynin
Canis lupus familiaris, Comparative Toxicogenomics Database, MeSH C005419

Effects on cell and tissue processes:
- oxybutynin promotes the reaction [Epinephrine results in increased regulation of blood pressure], in Blood Vessels (PMID 6510843)
- oxybutynin promotes the reaction [Norepinephrine results in increased regulation of blood pressure], in Blood Vessels (PMID 6510843)
- oxybutynin promotes the reaction [Tyramine results in increased regulation of blood pressure], in Blood Vessels (PMID 6510843)
- oxybutynin results in decreased regulation of blood pressure, in Blood Vessels (PMID 6510843)
- oxybutynin results in increased regulation of blood pressure, in Blood Vessels (PMID 8595084)
- oxybutynin results in decreased regulation of heart rate, in Heart (PMID 6510843)
- oxybutynin results in increased regulation of heart rate, in Heart (PMID 6510843, 8595084)
- oxybutynin results in increased vasodilation, in Femoral Artery (PMID 6510843)
- oxybutynin results in increased vasodilation, in Renal Artery (PMID 6510843)
